Organism: Homo sapiens

Receptors in cell-cell communication lists:
LILRB3 (Leukocyte immunoglobulin-like receptor subfamily B member 3): listed by CellChatDB (via LIANA), CellChatDB v2, ConnectomeDB2025, LIANA consensus, NicheNet v2; ANGPTL signalling; secreted signaling; PMID 24478758, 22660330
LILRB2 (Leukocyte immunoglobulin-like receptor subfamily B member 2): listed by Cellinker (via LIANA), ConnectomeDB2025, LIANA consensus, NicheNet v2; PMID 22660330
LAIR1 (Leukocyte-associated immunoglobulin-like receptor 1): listed by ConnectomeDB2025; PMID 22660330

Ligand: ANGPTL7
Protein name: Angiopoietin-related protein 7